Pathway: L-isoleucine biosynthesis
Organism: Nitrosospira multiformis (strain ATCC 25196 / NCIMB 11849 / C 71)

Class: Amino-acid biosynthesis

Sub-pathway: L-isoleucine from 2-oxobutanoate
Step 2 of 4: Ketol-acid reductoisomerase (NADP(+)), gene ilvC (Nmul_A0472), UniProt Q2YBU1, EC 1.1.1.86
  (2R)-2,3-dihydroxy-3-methylbutanoate + NADP(+) = (2S)-2-acetolactate + NADPH + H(+) [RHEA:22068]
  (2R,3R)-2,3-dihydroxy-3-methylpentanoate + NADP(+) = (S)-2-ethyl-2-hydroxy-3-oxobutanoate + NADPH + H(+) [RHEA:13493]
  Cofactors: Mg(2+)
  Function: Involved in the biosynthesis of branched-chain amino acids (BCAA). Catalyzes an alkyl-migration followed by a ketol-acid reduction of (S)-2-acetolactate (S2AL) to yield (R)-2,3-dihydroxy-isovalerate. In the isomerase reaction, S2AL is rearranged via a Mg-dependent methyl migration to produce 3-hydroxy-3-methyl-2-ketobutyrate (HMKB). In the reductase reaction, this 2-ketoacid undergoes a metal-dependent reduction by NADPH to yield (R)-2,3-dihydroxy-isovalerate.
  Evidence for the pathway: by sequence model
Step 3 of 4: Dihydroxy-acid dehydratase, gene ilvD (Nmul_A0346), UniProt Q2YC67, EC 4.2.1.9
  (2R)-2,3-dihydroxy-3-methylbutanoate => 3-methyl-2-oxobutanoate + H2O [RHEA:24809]
  (2R,3R)-2,3-dihydroxy-3-methylpentanoate => (S)-3-methyl-2-oxopentanoate + H2O [RHEA:27694]
  Cofactors: [2Fe-2S] cluster, Mg(2+)
  Evidence for the pathway: by sequence model
